Organism: Homo sapiens

Complexes listed under this subunit:
- [this subunit] x4 [PDB; PDB:4hrf, PDB:4b04, PDB:5gtj]

Subunit: DUSP26